# Heavy Metal importer (TC 3.A.1.210)
Organism: Homo sapiens
Source: UniProt family, subfamily

Members (2):
- ABCB6, ABCB7